EC 5.4.99.30: UDP-arabinopyranose mutase

Reaction catalysed:
- UDP-beta-L-arabinofuranose = UDP-beta-L-arabinopyranose
Comments:
- The reaction is reversible and at thermodynamic equilibrium the pyranose form is favored over the furanose form (90:10).
Class: Isomerases (EC 5.-.-.-) > Intramolecular transferases (EC 5.4.-.-) > Transferring other groups (EC 5.4.99.-)
Rhea reactions: UDP-beta-L-arabinofuranose = UDP-beta-L-arabinopyranose (RHEA:28350)
Cofactors recorded on its proteins: Mn(2+) (12), Mg(2+) (12)

Swiss-Prot proteins (12 in 6 organisms):
- Arabidopsis thaliana (Mouse-ear cress): RGP1 (Q9SRT9), RGP2 (Q9LFW1), RGP3 (O22666), RGP4 (Q9LUE6), RGP5 (Q9FFD2)
- Oryza sativa subsp. japonica (Rice): UAM1 (Q8H8T0), UAM3 (Q6Z4G3)
- Phoenix dactylifera (Date palm): P85413
- Pisum sativum (Garden pea) (Lathyrus oleraceus): UPTG (O04300)
- Solanum tuberosum (Potato): UPTG1 (Q9SC19), UPTG2 (Q8RU27)
- Zea mays (Maize): UPTG (P80607)
